# PKC

Organism: Mus musculus
Source: iPTMnet
Note: the organism is that of the substrates

Substrates (phosphorylation sites) (24):
- Socs2 (suppressor of cytokine signaling 2): S52 (UniProt); PMID 31578312
- Pacsin2 (protein kinase C and casein kinase substrate in neurons 2): S313 (UniProt); PMID 26092940
- Nr2c1 (nuclear receptor subfamily 2, group C, member 1): S461 (UniProt); S568 (UniProt); PMID 16130175
- Snap25 (synaptosomal-associated protein 25): S187 (UniProt); T138 (UniProt); PMID 12459461
- Dtnb (dystrobrevin, beta): T11 (UniProt); T179 (UniProt); T212 (UniProt); T69 (UniProt); PMID 22978324
- Vasp (vasodilator-stimulated phosphoprotein): S153 (UniProt); PMID 10882740
- Bcl2 (B cell leukemia/lymphoma 2): S70 (UniProt); PMID 9115213
- Traf2 (TNF receptor-associated factor 2): T117 (UniProt); PMID 19150425
- Ocln (occludin): S338 (UniProt); PMID 11502742
- Prkd2 (protein kinase D2): S707 (UniProt); PMID 20819079
- Pitpnb (phosphatidylinositol transfer protein, beta): S262 (UniProt); PMID 11953429
- Krt20 (keratin 20): S13 (UniProt); PMID 16608857
- Vim (vimentin): S10 (UniProt); S21 (UniProt); S25 (UniProt); S26 (UniProt); S34 (UniProt); S39 (UniProt); S42 (UniProt); S51 (UniProt); S66 (UniProt); S7 (UniProt); S9 (UniProt); PMID 2500966, 1850997, 21183079, 19131326
- Eif6 (eukaryotic translation initiation factor 6): S235 (UniProt); PMID 21665150
- Il1r1 (interleukin 1 receptor, type I): T556 (UniProt); PMID 1828344
- Mybpc3 (myosin binding protein C, cardiac): S273 (UniProt); S282 (UniProt); S302 (UniProt); PMID 19541641
- Eif4e (eukaryotic translation initiation factor 4E): S209 (UniProt); PMID 17689282
- Hspb1 (heat shock protein family B (small) member 1): S15 (UniProt); S86 (UniProt); PMID 1332886
- Coro1a (coronin, actin binding protein 1A): S412 (UniProt); PMID 23100250
- Tmpo (thymopoietin): S179 (UniProt); PMID 10413518
- Pea15a (proliferation and apoptosis adaptor protein 15A): S104 (UniProt); PMID 10588860
- Trpv4 (transient receptor potential cation channel, subfamily V, member 4): S824 (UniProt); PMID 20043876
- Marcks (myristoylated alanine rich protein kinase C substrate): S152 (UniProt); S156 (UniProt); S163 (UniProt); PMID 7588787, 19131326
- Nrgn (neurogranin): S36 (UniProt); PMID 23462742
